EC 2.1.1.201: 2-methoxy-6-polyprenyl-1,4-benzoquinol methylase (BRENDA)
Reaction: S-adenosyl-L-methionine + 2-methoxy-6-all-trans-polyprenyl-1,4-benzoquinol = S-adenosyl-L-homocysteine + 6-methoxy-3-methyl-2-all-trans-polyprenyl-1,4-benzoquinol
Class: Transferases > Transferring one-carbon groups > Methyltransferases
Synonyms: 2-hexaprenyl-6-methoxy-1,4-benzoquinone methyltransferase, BoCOQ5-2, BoCOQ5-2 methyltransferase, C-methyltransferase Coq5, COQ5, Coq5 C-methyltransferase, COQ5 methyltransferase, UbiE
MetaCyc pathways: ubiquinol-10 biosynthesis (early decarboxylation); ubiquinol-10 biosynthesis (late decarboxylation); ubiquinol-6 biosynthesis (late decarboxylation); ubiquinol-6 biosynthesis from 4-aminobenzoate (yeast); ubiquinol-7 biosynthesis (early decarboxylation); ubiquinol-7 biosynthesis (late decarboxylation); ubiquinol-8 biosynthesis (early decarboxylation); ubiquinol-8 biosynthesis (late decarboxylation); ubiquinol-9 biosynthesis (early decarboxylation); ubiquinol-9 biosynthesis (late decarboxylation)

Protein in Saccharomyces cerevisiae: studied in [Hagerman 2002a, Hagerman 2002b]; COQ5 (P49017) [Dibrov 1997, Barkovich 1997, Baba 2004]; COQ5 (P49017) (gene COQ5 or YML110C) [Dai 2014]
Reaction and mechanism in Saccharomyces cerevisiae: S-adenosyl-L-methionine + 2-methoxy-6-all-trans-polyprenyl-1,4-benzoquinol = S-adenosyl-L-homocysteine + 6-methoxy-3-methyl-2-all-trans-polyprenyl-1,4-benzoquinol (a putative catalytic mechanism of Coq5 is proposed in which Arg201 acts as a general base to initiate catalysis with the help of a water molecule, Arg201 abstracts a proton from the water molecule) [Dai 2014]
Natural substrates and products in Saccharomyces cerevisiae: S-adenosyl-L-methionine + 2-methoxy-6-(all-trans-hexaprenyl)-1,4-benzoquinol -> S-adenosyl-L-homocysteine + 6-methoxy-5-methyl-2-(all-trans)-hexaprenyl-1,4-benzoquinol [Barkovich 1997]; S-adenosyl-L-methionine + 2-methoxy-6-all-trans-polyprenyl-1,4-benzoquinol -> S-adenosyl-L-homocysteine + 6-methoxy-3-methyl-2-all-trans-polyprenyl-1,4-benzoquinol [Dai 2014]
Substrates and products in Saccharomyces cerevisiae: S-adenosyl-L-methionine + 2-methoxy-6-polyprenyl-1,4-benzoquinol -> S-adenosyl-L-homocysteine + 6-methoxy-5-methyl-2-polyprenyl-1,4-benzoquinol [Barkovich 1997]; S-adenosyl-L-methionine + 6-((2-trans,6-trans)-farnesyl)-2-methoxy-1,4-benzoquinone -> S-adenosyl-L-homocysteine + 6-((2-trans,6-trans)-farnesyl)-5-methyl-2-methoxy-1,4-benzoquinone (product: product determined by reverse-phase HPLC) [Barkovich 1997]
Cofactors in Saccharomyces cerevisiae: NADH (NAFH is required form optimal activity in in vitro assay with mitochondrial lysate. It is likely that the function of NADH is the reduction of the oxidized 2-methoxy-6-polyprenyl-1,4-benzoquinone substrate to the hydroquinone form (2-methoxy-6-polyprenyl-1,4-benzoquinol), which presumably acts as the methyl acceptor) [Barkovich 1997]; S-adenosyl-L-methionine [Dai 2014]
Function in Saccharomyces cerevisiae: malfunction (deletion of the chromosomal COQ5 gene results in a respiration deficiency and reduced levels of respiratory protein components) [Dibrov 1997]; physiological function (Coq5p catalyzes a step in ubiquinone biosynthesis and is essential for the stability and activity of other Coq polypeptides involved in Q biosynthesis (Coq3 and Coq4)) [Baba 2004]; metabolism (Coq5 is an S-adenosyl methionine-dependent methyltransferase (SAM-MTase) that catalyzes the only C-methylation step in the coenzyme Q (CoQ) biosynthesis pathway, in which 2-methoxy-6-polyprenyl-1,4-benzoquinone (DDMQH2) is converted to 2-methoxy-5-methyl-6-polyprenyl-1,4-benzoquinone) [Dai 2014]; Coq5 displays a typical class I SAM-MTase structure with two minor variations beyond the core domain, both of which are considered to participate in dimerization and/or substrate recognition. Slight conformational changes at the active-site pocket are observed upon binding of SAM. Remodelling of the substrate-binding site, structure-based computational simulation, overview [Dai 2014]
Expression in Saccharomyces cerevisiae: down-regulated (transcription factor Mig1p represses COQ5 expression on dextrose) [Hagerman 2002a]; the regulation of COQ5 gene expression by carbon source is multifactorial and involves the interaction of various transcription factors. Hap2p modulated the response to oleic acid [Hagerman 2002a]; up-regulated (transcription factor Rtg1p/Rtg3p heterodimer up-regulates COQ5 expression on oleic acid) [Hagerman 2002a]; up-regulated (COQ5 gene expression is differentially upregulated by glycerol and oleate. The oleate response is controlled by the Rtg family of transcription factors) [Hagerman 2002b]
Localisation in Saccharomyces cerevisiae: mitochondrion [Dibrov 1997, Barkovich 1997]; mitochondrial matrix (peripherally associated with the inner mitochondrial membrane on the matrix side) [Baba 2004]
Variants in Saccharomyces cerevisiae: construction of an N-terminally His-tagged truncated enzyme lacking the signal peptide Met1-Ala26, termed Coq5-DELTAN26 [Dai 2014]
Subunits in Saccharomyces cerevisiae: x * 34685, calculated from sequence [Barkovich 1997]; dimer [Dai 2014]
Molecular weight in Saccharomyces cerevisiae: 34685 Da (x * 34685, calculated from sequence) [Barkovich 1997]
pH optimum in Saccharomyces cerevisiae: 8 (assay at) [Dai 2014]
Temperature optimum in Saccharomyces cerevisiae: 37 °C (assay at) [Barkovich 1997, Dai 2014]
Crystal structure in Saccharomyces cerevisiae: purified enzyme in apoform and in complex with S-adenosyl-L-methionine, hanging drop vapour diffusion method, mixing of 0.003 ml of 5 mg/ml protein and 5 mM DTT with 0.001 ml reservoir solution containing 20% w/v 2-propanol, 20% w/v PEG 4000, 0.1 M sodium citrate tribasic, pH 5.6, for the apoenzyme, and 20% w/v PEG 3350, 0.2 M ammonium citrate tribasic, pH 7.0, for the enzyme complex, equilibration against 0.1 ml reservoir solution, 1-7 days, X-ray diffraction structure determination and analysis at 2.2-2.4 A resolution, single-wavelength anomalous dispersion phasing method [Dai 2014]
Cloning in Saccharomyces cerevisiae: the COQ5 gene, when introduced into Escherichia coli, complements the respiratory deficiency of an ubiE mutant that maps near o251, suggesting that it is the yeast homolog of the ubiE gene product [Dibrov 1997]; expression in Escherichia coli [Barkovich 1997]; gene COQ5 or YML110C, recombinant expression of N-terminally His-tagged truncated enzyme Coq5-DELTAN26 in Escherichia coli BL21(DE3), selenomethionine-labelled Coq5 protein is overexpressed in Escherichia coli strain B834 (DE3) [Dai 2014]
Purification in Saccharomyces cerevisiae: recombinant expression of N-terminally His-tagged truncated enzyme Coq5-DELTAN26 in Escherichia coli BL21(DE3) by nickel affinity chromatography and gel filtration [Dai 2014]
Names used in Saccharomyces cerevisiae: COQ5 [Hagerman 2002a, Hagerman 2002b, Dibrov 1997, Barkovich 1997, Baba 2004, Dai 2014]; 2-hexaprenyl-6-methoxy-1,4-benzoquinone methyltransferase [Dibrov 1997]; Coq5 C-methyltransferase [Baba 2004]; C-methyltransferase Coq5 [Dai 2014]

Protein in Brassica oleracea: COQ5-2 (C6ZH71) (var. italica) [Zhou 2009]; var. italica [Zhou 2010]
Function in Brassica oleracea: physiological function (expression of BoCOQ5-2 in bacteria or Arabidopsis increases seleniume volatilization and tolerance.) [Zhou 2009]; metabolism (the broccoli BoCOQ5-2 methyltransferase gene is involved in the ubiquinone biosynthetic pathway) [Zhou 2010]; expression of BoCOQ5-2 stimulates Se volatilization in bacteria and plants [Zhou 2010]; physiological function (BoCOQ5-2 methyltransferase is a facilitator of selenium volatilization) [Zhou 2010]
Localisation in Brassica oleracea: mitochondrion [Zhou 2009]
Source tissue in Brassica oleracea: floret (highly expressed) [Zhou 2009]; flower (relatively low expressed) [Zhou 2009]; leaf (highly expressed in young leaves, relatively low expressed in mature leaves) [Zhou 2009]; root (relatively low expressed) [Zhou 2009]
Variants in Brassica oleracea: expression of BoCOQ5-2 stimulates Se volatilization in Arabidopsis thailana. Wild-type Arabidopsis thaliana has a limited ability in metabolizing selenium [Zhou 2010]
Subunits in Brassica oleracea: x * 32200, calculated from sequence [Zhou 2009]
Molecular weight in Brassica oleracea: 32200 Da (x * 32200, calculated from sequence) [Zhou 2009]
Cloning in Brassica oleracea: BoCOQ5-2 partially complements the yeast coq5 mutant. Escherichia coli cells expressing BoCOQ5-2 exhibit a greater than 3fold increase in total ubiquinone content in comparison with the vector-only control [Zhou 2009]
Application in Brassica oleracea: environmental protection (BoCOQ5-2 methyltransferase is a facilitator of selenium volatilization, biologically based selenium volatilization is a particular area of interest for its potential in making detoxification of selenium pollution highly effective) [Zhou 2010]
Names used in Brassica oleracea: BoCOQ5-2 [Zhou 2009]; COQ5 methyltransferase [Zhou 2009]; BoCOQ5-2 methyltransferase [Zhou 2010]

Protein in Homo sapiens: COQ5 (Q5HYK3) [Nguyen 2014, Yen 2016]
Function in Homo sapiens: malfunction (in humans, mutations in several COQ genes cause primary Q deficiency, and a decrease in coenzyme Q biosynthesis is associated with mitochondrial, cardiovascular, kidney and neurodegenerative diseases) [Nguyen 2014]; physiological function (enzyme Coq5 catalyzes the only C-methylation involved in the biosynthesis of coenzymeQ(Q or ubiquinone) in humans) [Nguyen 2014]; physiological function (chemical uncoupler carbonyl cyanide-p-trifluoromethoxyphenylhydrazone suppresses the COQ5 in mitochondrion and in cybrids with MERRF mutation, associated with decreased mitochondrial membrane potential and mitochondrial ATP production. Total CoQ10 levels are decreased under both conditions, but the ubiquinol-10:ubiquinone-10 ratio is increased in mutant cybrids. The expression of COQ5 is increased but COQ5 protein maturation is suppressed in the mutant cybrids) [Yen 2016]
Localisation in Homo sapiens: mitochondrion (the COQ5 polypeptide is associated with the mitochondrial inner membrane on the matrix side) [Nguyen 2014]; mitochondrion [Yen 2016]
Source tissue in Homo sapiens: human COQ5 RNA is expressed in all tissues [Nguyen 2014]; skin fibroblast [Nguyen 2014]; 143B cell [Yen 2016]
Variants in Homo sapiens: complementation of yeast coq5 point and null mutants by expression of the human enzyme. Stabilization of the CoQ synthome within coq5 point mutants or by overexpression of COQ8 in coq5 null mutants permits the human COQ5 homologue to partially restore coq5 mutant growth on respiratory media and Q6 content. Human and Escherichia coli Coq5 homologues expressed in yeast retain C-methyltransferase activity but are capable of rescuing the coq5 yeast mutants only when the CoQ-synthome is assembled [Nguyen 2014]
Cloning in Homo sapiens: the gene encoding human COQ5 spans to 26 kb on chromosome 12q24.31 and is comprised of seven exons, HEK-293 cells are co-transfected with the pCOQ5-myc and pCOQ4-V5, expression of a COQ5-GFP construct in HeLa cells, construction of a hybrid yeast-human COQ5 (yhCOQ5) gene by amplifying a 5' segment of yCOQ5, corresponding to the mitochondrial targeting region (encoding aa 1-54) and the 3' of human COQ5 [Nguyen 2014]
Names used in Homo sapiens: COQ5 [Nguyen 2014, Yen 2016]; Coq5 C-methyltransferase [Nguyen 2014]; COQ5 methyltransferase [Nguyen 2014]

Protein in Escherichia coli: studied in [Lee 1997]
Function in Escherichia coli: malfunction (strains of Escherichia coli with mutations in the ubiE gene are not able to catalyze the carbon methylation reaction in the biosynthesis of ubiquinone (coenzyme Q) and menaquinone (vitamin K2), essential isoprenoid quinone components of the respiratory electron transport chain) [Lee 1997]
Variants in Escherichia coli: D142G (Escherichia coli strains containing either the disruption of open reading frame in this region o251 or the point mutation in ubiE accumulated 2-octaprenyl-6-methoxy-1,4-benzoquinone and demethylmenaquinone as predominant intermediates) [Lee 1997]
Names used in Escherichia coli: UbiE [Lee 1997]

Protein in Escherichia coli K-12: studied in [Young 1971]
Natural substrates and products in Escherichia coli K-12: S-adenosyl-L-methionine + 2-methoxy-6-octaprenyl-1,4-benzoquinol -> S-adenosyl-L-homocysteine + 6-methoxy-5-methyl-2-octaprenyl-1,4-benzoquinol [Young 1971]
Substrates and products in Escherichia coli K-12: S-adenosyl-L-methionine + 2-methoxy-6-octaprenyl-1,4-benzoquinol -> S-adenosyl-L-homocysteine + 6-methoxy-5-methyl-2-octaprenyl-1,4-benzoquinol (ubiE mutant accumulate 2-methoxy-6-octaprenyl-1,4-benzoquinone. IbuF mutant accululate 2-octaprenyl-3-methyl-6-methoxy-1,4-benzoquinone) [Young 1971]
Function in Escherichia coli K-12: malfunction (ubiE mutant accumulate 2-methoxy-6-octaprenyl-1,4-benzoquinol) [Young 1971]

Protein in Rattus norvegicus: Coq5 (Q4G064) [Nam 2017]
Localisation in Rattus norvegicus: mitochondrion [Nam 2017]
Application in Rattus norvegicus: medicine (the levels of SAM-dependent methyltransferases Coq3 and Coq5 are decreased in the myocardial infarction groups. In addition, short-chain (C3) and medium-chain (C4-C12) acylcarnitine levels gradually decrease, whereas long-chain acylcarnitine (C14-18) levels increase in myocardial infarction) [Nam 2017]
Names used in Rattus norvegicus: ubiquinone biosynthesis O-methyltransferase [Nam 2017]

Protein in Mus musculus: Coq5 (Q9CXI0) [Rodriguez-Hidalgo 2018]
Function in Mus musculus: physiological function (the lack of COQ9 in Coq9Q95X middle-age mutant mice triggers the reduction of COQ7, COQ6 and COQ5, which results in an increase in life expectancy. The hepatic CoQ levels are not decreased and neither mitochondrial dysfunction or increased oxidative stress are observed in liver) [Rodriguez-Hidalgo 2018]
Names used in Mus musculus: COQ5 [Rodriguez-Hidalgo 2018]

References:
[Lee 1997] Lee, P.T.; Hsu, A.Y.; Ha, H.T.; Clarke, C.F. A C-methyltransferase involved in both ubiquinone and menaquinone biosynthesis: isolation and identification of the Escherichia coli ubiE gene (1997), J. Bacteriol., 179, 1748-1754.
[Hagerman 2002a] Hagerman, R.A.; Willis, R.A. The yeast gene COQ5 is differentially regulated by Mig1p, Rtg3p and Hap2p (2002), Biochim. Biophys. Acta, 1578, 51-58.
[Hagerman 2002b] Hagerman, R.A.; Trotter, P.J.; Willis, R.A. The regulation of COQ5 gene expression by energy source (2002), Free Radic. Res., 36, 485-490.
[Young 1971] Young, I.G.; McCann, L.M.; Stroobant, P.; Gibson, F. Characterization and genetic analysis of mutant strains of Escherichia coli K-12 accumulating the biquinone precursors 2-octaprenyl-6-methoxy-1,4-benzoquinone and 2-octaprenyl-3-methyl-6-methoxy-1,4-benzoquinone (1971), J. Bacteriol., 105, 769-778.
[Dibrov 1997] Dibrov, E.; Robinson, K.M.; Lemire, B.D. The COQ5 gene encodes a yeast mitochondrial protein necessary for ubiquinone biosynthesis and the assembly of the respiratory chain (1997), J. Biol. Chem., 272, 9175-9181.
[Barkovich 1997] Barkovich, R.J.; Shtanko, A.; Shepherd, J.A.; Lee, P.T.; Myles, D.C.; Tzagoloff, A.; Clarke, C.F. Characterization of the COQ5 gene from Saccharomyces cerevisiae. Evidence for a C-methyltransferase in ubiquinone biosynthesis (1997), J. Biol. Chem., 272, 9182-918.
[Baba 2004] Baba, S.W.; Belogrudov, G.I.; Lee, J.C.; Lee, P.T.; Strahan, J.; Shepherd, J.N.; Clarke, C.F. Yeast Coq5 C-methyltransferase is required for stability of other polypeptides involved in coenzyme Q biosynthesis (2004), J. Biol. Chem., 279, 10052-10059.
[Zhou 2009] Zhou, X.; Yuan, Y.; Yang, Y.; Rutzke, M.; Thannhauser, T.W.; Kochian, L.V.; Li, L. Involvement of a broccoli COQ5 methyltransferase in the production of volatile selenium compounds (2009), Plant Physiol., 151, 528-540.
[Zhou 2010] Zhou, X.; Li, L. Think outside the box: selenium volatilization altered by a broccoli gene in the ubiquinone biosynthetic pathway (2010), Plant Signal. Behav., 5, 76-77.
[Dai 2014] Dai, Y.N.; Zhou, K.; Cao, D.D.; Jiang, Y.L.; Meng, F.; Chi, C.B.; Ren, Y.M.; Chen, Y.; Zhou, C.Z. Crystal structures and catalytic mechanism of the C-methyltransferase Coq5 provide insights into a key step of the yeast coenzyme Q synthesis pathway (2014), Acta Crystallogr. Sect. D, 70, 2085-2092.
[Nguyen 2014] Nguyen, T.P.; Casarin, A.; Desbats, M.A.; Doimo, M.; Trevisson, E.; Santos-Ocana, C.; Navas, P.; Clarke, C.F.; Salviati, L. Molecular characterization of the human COQ5 C-methyltransferase in coenzyme Q10 biosynthesis (2014), Biochim. Biophys. Acta, 1841, 1628-1638.
[Yen 2016] Yen, H.C.; Liu, Y.C.; Kan, C.C.; Wei, H.J.; Lee, S.H.; Wei, Y.H.; Feng, Y.H.; Chen, C.W.; Huang, C.C. Disruption of the human COQ5-containing protein complex is associated with diminished coenzyme Q10 levels under two different conditions of mitochondrial energy deficiency (2016), Biochim. Biophys. Acta, 1860, 1864-1876 .
[Nam 2017] Nam, M.; Jung, Y.; Ryu, D.; Hwang, G. A metabolomics-driven approach reveals metabolic responses and mechanisms in the rat heart following myocardial infarction (2017), Int. J. Cardiol., 227, 239-246 .
[Rodriguez-Hidalgo 2018] Rodriguez-Hidalgo, M.; Luna-Sanchez, M.; Hidalgo-Gutierrez, A.; Barriocanal-Casado, E.; Mascaraque, C.; Acuna-Castroviejo, D.; Rivera, M.; Escames, G.; Lopez, L. Reduction in the levels of CoQ biosynthetic proteins is related to an increase in lifespan without evidence of hepatic mitohormesis (2018), Sci. Rep., 8, 14013 .